Organism: Escherichia coli K-12 MG1655
Source: EcoCyc 27.1

Reaction steps:
1. H2O + oxygen + 2-phenylethylamine => phenylacetaldehyde + ammonium + hydrogen peroxide (EC 1.4.3.21, 1.4.3.4; location: periplasmic space (sensu Gram-negative Bacteria))
   enzyme: phenylethylamine oxidase, encoded by tynA (b1386); cofactors: topaquinone, Cu2+; inhibited by hydroxylamine, semicarbazide, pargyline, clorgyline, Hg2+, isoniazid, phenelzine, iproniazid; evidence: experimental, PMID 3309152, 7765483. Note: Purified, recombinant enzyme was shown to oxidize a variety of primary amines at differing relative rates, with tyramine (100%), phenylethylamine (96.1%) and tryptamine (88.3%) being highest. Diamines and polyamines were not oxidized [PMID 7765483]. Note that some of the monoamine oxidase inhibitors shown here were assayed using tyramine as substrate [PMID 7765483].
2. phenylacetaldehyde [out] => phenylacetaldehyde [in] (location: inner membrane (sensu Gram-negative Bacteria))
   no enzyme is linked to this step in the database
3. H2O + NAD+ + phenylacetaldehyde => 2 H+ + NADH + phenylacetate (EC 1.2.1.39)
   enzyme: phenylacetaldehyde dehydrogenase, encoded by feaB (b1385); inhibited by phenylacetaldehyde; Km NADP+ 220 µM, 1-hexanal 5.6 µM, 1-heptanal 6.6 µM, (4-hydroxyphenyl)acetaldehyde 4 µM, 3,4-dihydroxyphenylacetaldehyde 6 µM, phenylacetaldehyde 11.6 µM, NAD+ 35 µM, phenylacetaldehyde 7 µM; kcat NADP+ 9 /s, 1-hexanal 21.8333 /s, 1-heptanal 26.6667 /s, NAD+ 20.17 /s, phenylacetaldehyde 96.8 /s; evidence: experimental, PMID 9109378, 9043126, 16731973, 21332126. Note: The enzyme in [PMID 9109378] was purified from E. coli W.  The enzyme can use both NAD+ and NADP+ as a cosubstrate, but has a preference for NAD+ [PMID 16731973].
4. coenzyme A + phenylacetate + ATP => phenylacetyl-CoA + diphosphate + AMP (EC 6.2.1.30)
   enzyme: phenylacetate-CoA ligase, encoded by paaK (b1398); evidence: computational, PMID 10629172
5. phenylacetyl-CoA + oxygen + NADPH + H+ => 2-(1,2-epoxy-1,2-dihydrophenyl)acetyl-CoA + NADP+ + H2O (EC 1.14.13.149)
   enzyme: phenylacetyl-CoA 1,2-epoxidase, encoded by paaB (b1389) + paaC (b1390) + paaA (b1388) + paaE (b1392); cofactors: [2Fe-2S] iron-sulfur cluster, FAD; evidence: computational, experimental, PMID 20660314, 21247899
6. 2-(1,2-epoxy-1,2-dihydrophenyl)acetyl-CoA <=> 2-oxepin-2(3H)-ylideneacetyl-CoA (EC 5.3.3.18)
   enzyme: ring 1,2-epoxyphenylacetyl-CoA isomerase (oxepin-CoA forming), encoded by paaG (b1394); evidence: computational, PMID 20660314
7. 2-oxepin-2(3H)-ylideneacetyl-CoA + H2O => 3-oxo-5,6-didehydrosuberyl-CoA semialdehyde (EC 3.3.2.12)
   enzyme: oxepin-CoA hydrolase, encoded by paaZ (b1387); inhibited by 2-hydroxycyclohepta-1,4,6-triene-1-carboxyl-CoA; Km 2-oxepin-2(3H)-ylideneacetyl-CoA 11 µM; evidence: experimental, PMID 20660314, 21296885
8. 3-oxo-5,6-didehydrosuberyl-CoA semialdehyde + NADP+ + H2O => 3-oxo-5,6-didehydrosuberyl-CoA + NADPH + 2 H+ (EC 1.2.1.91)
   enzyme: 3-oxo-5,6-dehydrosuberyl-CoA semialdehyde dehydrogenase, encoded by paaZ (b1387); Km NADP+ 56 µM; evidence: experimental, PMID 20660314, 21296885. Note: NAD+ can be utilized at 50% of the efficiency of NADP+ [PMID 21296885].
9. 3-oxo-5,6-didehydrosuberyl-CoA + coenzyme A => trans-2,3-dehydroadipyl-coA + acetyl-CoA (EC 2.3.1.223)
   enzyme: 3-oxo-5,6-dehydrosuberyl-CoA thiolase, encoded by paaJ (b1397); evidence: computational, PMID 20660314
10. trans-2,3-dehydroadipyl-coA + H2O <=> (3S)-hydroxyadipyl-CoA (EC 4.2.1.17)
   enzyme: 2,3-dehydroadipyl-CoA hydratase, encoded by paaF (b1393); evidence: computational, PMID 20660314
11. (3S)-hydroxyadipyl-CoA + NAD+ <=> H+ + 3-oxoadipyl-CoA + NADH (EC 1.1.1.35)
   enzyme: 3-hydroxyadipyl-CoA dehydrogenase, encoded by paaH (b1395); evidence: experimental, PMID 20660314
12. 3-oxoadipyl-CoA + coenzyme A <=> succinyl-CoA + acetyl-CoA (EC 2.3.1.174)
   enzyme: β-ketoadipyl-CoA thiolase, encoded by paaJ (b1397); evidence: computational, experimental, PMID 9748275, 12846838, 17259607

Genes (12): tynA, feaB, paaK, paaB, paaC, paaA, paaE, paaG, paaZ, paaJ, paaF, paaH

The pathway described above is: superpathway of phenylethylamine degradation

Identifier: PWY-6071
Pathway class: Amines and Polyamines Degradation; Phenolic Compounds Degradation
Sub-pathways: phenylacetate degradation I (aerobic); phenylethylamine degradation I
Linked pathways: succinyl-CoA -> TCA cycle I (prokaryotic)
